Pathway: CTP biosynthesis via salvage pathway
Organism: Staphylococcus aureus (strain JH1)

Class: Pyrimidine metabolism

Sub-pathway: CTP from cytidine
Step 1 of 3: Uridine kinase, gene udk (SaurJH1_1702), UniProt A6U280, EC 2.7.1.48
  uridine + ATP = UMP + ADP + H(+) [RHEA:16825]
  cytidine + ATP = CMP + ADP + H(+) [RHEA:24674]
  Location: Cytoplasm
  Evidence for the pathway: by sequence model
